SERPINE2: pathway-derived functional interactions
Reactome functional interaction network. Organism: Homo sapiens.

- SERPINE2 inhibits (-) [inhibition] F11, F13A1, F13B, F5, F8, GP1BA, GP1BB, GP5, GP9, VWF.
- SERPINE2 inhibits (-) and is acted on by [activation, inhibition] FGA, FGB, FGG.
- SERPINE2 is acted on by [expression control] BATF, EP300, MEF2A, MEF2C, NANOG, PAX5, SPI1, TCF12, USF1, USF2, YY1.
- SERPINE2 is functionally linked, without direction, to [same complex, same reaction, shared input] F2.
- SERPINE2 is functionally linked, without direction, to [same reaction] PROC, SERPINA5, SERPINC1, SERPIND1.